Glycosaminoglycan xylosylkinase (gene FAM20B, UniProt O75063, HMDBP12009, locus 1q25); also called Protein FAM20B, Xylose kinase

Organism: Homo sapiens
EC: 2.7.1.-
Specific function: Responsible for the 2-O-phosphorylation of xylose in the glycosaminoglycan-protein linkage region of proteoglycans thereby regulating the amount of mature GAG chains. Sulfated glycosaminoglycans (GAGs), including heparan sulfate and chondroitin sulfate, are synthesized on the so-called common GAG-protein linkage region (GlcUAbeta1-3Galbeta1-3Galbeta1-4Xylbeta1-O-Ser) of core proteins, which is formed by the stepwise addition of monosaccharide residues by the respective specific glycosyltransferases. Xylose 2-o-phosphorylation may influence the catalytic activity of B3GAT3 (GlcAT-I) which completes the precursor tetrasaccharide of GAG-protein linkage regions on which the repeating disaccharide region is synthesized.
Domains: DUF1193 (PF06702)

Reactions
Adenosine triphosphate + D-Xylose = ADP+D-xylose 2-phosphate (experimental data)

Associated metabolites
Adenosine triphosphate; D-Xylose; ADP

Gene Ontology
Cellular component: Golgi apparatus; Golgi membrane; integral to membrane
Molecular function: phosphotransferase activity, alcohol group as acceptor; ATP binding; kinase activity